Organism: Homo sapiens

Regulation collected from pathway and interaction resources:
SREBF2 (Sterol regulatory element-binding protein 2) induces transcription of [this gene product] [TFactS; PMID 17300749]
TP73 (Tumor protein p73) regulates transcription of [this gene product] [HTRIdb; PMID 21245298]
TRIM28 (Transcription intermediary factor 1-beta) regulates transcription of [this gene product] [PAZAR; PMID 17542650]

Intercellular roles and location: intracellular, receptor

Target: PMVK
Identifier: Q15126
Protein name: Phosphomevalonate kinase